CHD (Chromodomain, Helicase, DNA binding))
Signalling relations curated in SPIKE. Organism: Homo sapiens.
Critical regulators of chromatin structure These
enzymes are characterized by tandem chromodomains N-terminalto their catalytic Snf2 helicase domain.

- Family with members: CHD1, CHD2, CHD3, CHD4, CHD5, CHD6, CHD7, CHD8, CHD9